D-galacturonate degradation I (MetaCyc pathway; reactions matched in BKMS-react)

- fructuronate reductase (EC 1.1.1.57) [Escherichia coli K-12 uxuB]; tagaturonate reductase (EC 1.1.1.58) [Escherichia coli K-12 uxaB; Bacillus subtilis subsp. subtilis str. 168 uxaB]: D-altronate + NAD+ = D-tagaturonate + NADH + H+
   note: natural substrates
   ids: KEGG R02555; MetaCyc ALTRO-OXIDOREDUCT-RXN; BRENDA BR29321
- L-fuconate dehydratase (EC 4.2.1.68) [Homo sapiens ENOSF1]; altronate dehydratase (EC 4.2.1.7) [Escherichia coli K-12 uxaA; Bacillus subtilis subsp. subtilis str. 168 uxaA]: D-altronate = 2-dehydro-3-deoxy-D-gluconate + H2O
   note: natural substrates
   ids: KEGG R01540; MetaCyc ALTRODEHYDRAT-RXN; SABIO-RK 1704; BRENDA BR3405
- glucuronate isomerase (EC 5.3.1.12) [Escherichia coli K-12 uxaC; Bacillus subtilis subsp. subtilis str. 168 uxaC]: aldehydo-D-galacturonate = D-tagaturonate
   note: natural substrates
   ids: MetaCyc GALACTUROISOM-RXN
- 2-dehydro-3-deoxyglucono/galactono-kinase (EC 2.7.1.178); 2-dehydro-3-deoxygluconokinase (EC 2.7.1.45) [Escherichia coli K-12 kdgK; Bacillus subtilis subsp. subtilis str. 168 kdgK]; dehydrogluconokinase (EC 2.7.1.13): ATP + 2-dehydro-3-deoxy-D-gluconate = ADP + 2-dehydro-3-deoxy-6-phospho-D-gluconate
   note: natural substrates
   ids: KEGG R01541; MetaCyc DEOXYGLUCONOKIN-RXN; SABIO-RK 1705; BRENDA BR47415
- 2-dehydro-3-deoxy-phosphogluconate aldolase (EC 4.1.2.14) [Escherichia coli K-12 eda; Bacillus subtilis subsp. subtilis str. 168 kdgA]; 2-dehydro-3-deoxyglucarate aldolase (EC 4.1.2.20) [Escherichia coli K-12 garL]; 2-dehydro-3-deoxy-D-gluconate aldolase (EC 4.1.2.51) [Escherichia coli K-12 yagE]; 2-dehydro-3-deoxy-phosphogluconate/2-dehydro-3-deoxy-6-phosphogalactonate aldolase (EC 4.1.2.55): 2-dehydro-3-deoxy-6-phospho-D-gluconate = pyruvate + D-glyceraldehyde 3-phosphate
   note: natural substrates
   ids: KEGG R05605; MetaCyc KDPGALDOL-RXN; BRENDA BR345,BS416125
Gene names in square brackets are Swiss-Prot proteins with that EC number.